small subunit ribosomal protein S4
KEGG ortholog K02986
Symbol: RP-S4, NAM9, rpsD

[Pathways]
Ribosome (map03010)

[Functional classification]
KEGG Orthology (KO) > Brite Hierarchies > Protein families: genetic information processing > Ribosome
Ribosome > Ribosomal proteins > Mitochondria/ Chloroplast > Small subunit
Ribosome > Ribosomal proteins > Bacteria > Small subunit
Ribosome > Ribosomal proteins > Archaea > Small subunit
Ribosomal proteins [br01610.html] > Ribosomal proteins in prokaryotes and eukaryotes

[Genes in model organisms]
Saccharomyces cerevisiae (budding yeast): NAM9
Arabidopsis thaliana (thale cress): AT2G07734, rps4
Escherichia coli K-12 MG1655: rpsD
Bacillus subtilis subsp. subtilis 168: rpsD
Schizosaccharomyces pombe (fission yeast): nam9
Oryza sativa japonica (Japanese rice): rps4
Mycobacterium tuberculosis H37Rv: rpsD
Pseudomonas aeruginosa PAO1: rpsD
Synechocystis sp. PCC 6803: rps4

[Cross-references]
COG: COG0522
GO: 0022627

[References]
Takyar S et al. mRNA helicase activity of the ribosome. Cell 120:49-58 (2005) doi:10.1016/j.cell.2004.11.042
Torres M et al. Ribosomal protein S4 is a transcription factor with properties remarkably similar to NusA, a protein involved in both non-ribosomal and ribosomal RNA antitermination. EMBO J 20:3811-20 (2001) doi:10.1093/emboj/20.14.3811
Boguta M et al. NAM9 nuclear suppressor of mitochondrial ochre mutations in Saccharomyces cerevisiae codes for a protein homologous to S4 ribosomal proteins from  chloroplasts, bacteria, and eucaryotes. Mol Cell Biol 12:402-12 (1992) PMID:1729612
